# fadH to ykzU operon

Organism: Bacillus subtilis 168
Source: SubtiWiki

Genes in order:
1. fadH (BSU_14060): 2,4-dienoyl-CoA reductase
2. fadG (BSU_14071): unknown
3. ykzU (BSU_14072): unknown

Repressed by: fadR
